(GlcNAc)3(Man)5(Asn)1 (cpd21510) in ModelSEED biochemistry

KEGG G00013

Formed in:
- UDP-N-acetylglucosamine + (GlcNAc)2(Man)5(Asn)1 <=> UDP + (GlcNAc)3(Man)5(Asn)1 (rxn31492)
Consumed in:
- 2 H2O + (GlcNAc)3(Man)5(Asn)1 <=> 2 D-Mannose + (GlcNAc)3(Man)3(Asn)1 (rxn31493)